MNXR178593: RXN66-148.c

Reaction: 4-oxo-4-(pyridin-3-yl)butanoate = pseudooxynicotine
Not balanced or not checked.
Compounds:
- 4-oxo-4-(pyridin-3-yl)butanoate (MNXM97045; chebi:66942), C9H8NO3, charge -1, SMILES O=C([O-])CCC(=O)C1=CN=CC=C1
- pseudooxynicotine (MNXM97093; chebi:66878), C10H15N2O, charge 1, SMILES C[NH2+]CCCC(=O)C1=CN=CC=C1

The same reaction in each source database:
- ModelSEED rxn28878 (RXN66-148.c): 1-butanone, 4-(methylamino)-1-(3-pyridinyl)- = 3-succinoylpyridine
